SRL3 regulon
Saccharomyces cerevisiae S288C, Gene Ontology annotations (SGD)

Regulator gene: S000001799, DNA-binding protein SRL3

Targets (1):
- CLN2 (S000006177), cyclin CLN2: target of RNA polymerase II cis-regulatory region sequence-specific DNA binding, direct assay, PMID 23382076
